# L-serine-phosphatidylethanolamine phosphatidyltransferase
EC 2.7.8.29
Class: Transferases > Transferring phosphorus-containing groups > Transferases for other substituted phosphate groups
Systematic name: L-1-phosphatidylethanolamine:L-serine phosphatidyltransferase
Also called: phosphatidylserine synthase 2; serine-exchange enzyme II; PTDSS2 (gene name)

Reaction
* L-1-phosphatidylethanolamine + L-serine = L-1-phosphatidylserine + ethanolamine

Reactions in KEGG
* Phosphatidylethanolamine + L-Serine <=> Phosphatidylserine + Ethanolamine (R07376)

Substrates
* L-1-phosphatidylethanolamine; L-serine

Products
* L-1-phosphatidylserine; ethanolamine

Pathways
* Glycerophospholipid metabolism (map00564)
* Metabolic pathways (map01100)
* Biosynthesis of secondary metabolites (map01110)

Comment
* This mammalian enzyme catalyses an exchange reaction in which the polar head group of phosphatidylethanolamine is replaced by L-serine.

Orthologs
* phosphatidylserine synthase 2 (PTDSS2, K08730): human PTDSS2; Arabidopsis PSS1

History
* EC 2.7.8.29 created 2010

References
* Stone SJ and Vance JE. Cloning and expression of murine liver phosphatidylserine synthase (PSS)-2: differential regulation of phospholipid metabolism by PSS1 and PSS2. Biochem J 342 ( Pt 1):57-64 (1999) PMID:10432300
* Tomohiro S et al. Purification and characterization of human phosphatidylserine synthases 1 and 2. Biochem J 418:421-9 (2009) PMID:19014349
